Pathway figure: Mechanistic model for the zir antivirulence pathway
Paper: The Zinc Regulated Antivirulence Pathway of Salmonella Is a Multiprotein Immunoglobulin Adhesion System. Gerd Prehna, et al. J Biol Chem. 2012 Sep 21;287(39):32324-32337. PMC3463317, F8

Caption: Mechanistic model for the zir antivirulence pathway. Schematic representation of the structural and biochemical data presented in –. Proteins are represented by colored ellipse and labeled by structural domain. The zir operon and surrounding genes are represented by a block arrow at the bottom of the figure. ZirRTSU are expressed during shedding and infection of the host gastrointestinal tract to regulate Salmonella growth. ZirT (orange) secretes both ZirS (blue) and ZirU (green), which are released into the extracellular space and can self-associate. ZirT maintains an equlibrium in the outer membrane, forming an Ig-rich adhesion surface for ZirS and ZirU. Upon the build up of enough ZirT, ZirS, and ZirU from infecting Salmonella a regulatory signal is engaged. This event may involve unknown protein targets (light brown) from Salmonella or the host that interact with the ZirS N-terminal domain or ZirU. Expression of the zir genes is negatively regulated by OxyR and zinc and may involve the thioredoxin protein ZirR (red). The adjacent genes STM1666, STM1665, and STM1671 encode predicted redox pathway proteins (see text) making them candidates for the cytoplasmic signaling events of the zir pathway.
